Type: peptide

Targets:
- Nav1.2 [SCN2A] (channel blocker, inhibition; pIC50 7.5; human)
- Nav1.4 [SCN4A] (channel blocker, inhibition; pIC50 7.9; human)
- Nav1.7 [SCN9A] (channel blocker, inhibition; pIC50 7.1; human)

Ligand: C4Pen